C20817 (cpd31374) in ModelSEED biochemistry

formula C9H14N2O3S, charge 0, mass 230.0725; SMILES [NH3+]CCSC1C[C@@H]2CC(=O)N2C1C(=O)[O-]; InChIKey WSFRFSBEAWNRAE-SDUJUNFKSA-N

Synonyms: Carbapenem biosynthesis intermediate 1

KEGG C20817

Formed in:
- H+ + L-Cysteine + 1-Carbapen-2-em-3-carboxylic acid <=> CO2 + C20817 (rxn40467)
Consumed in:
- S-Adenosyl-L-methionine + C20817 => S-Adenosyl-homocysteine + H+ + C20818 (rxn40468)